2-amino-3-[4-(4-hydroxy-3-iodophenoxy)-3-iodophenyl]propanoic acid (cpd22927) in ModelSEED biochemistry

formula C15H13I2NO4, charge 0, mass 525.0; SMILES [NH3+][C@@H](Cc1ccc(Oc2ccc(O)c(I)c2)c(I)c1)C(=O)[O-]; InChIKey CPCJBZABTUOGNM-LBPRGKRZSA-N

Synonyms: 3,3'-T2; 3,3'-diiodo-L-thyronine; 3,3'-diiodothyronine; O-(4-hydroxy-3-iodophenyl)-3-iodotyrosine; tyrosine, O-(4-hydroxy-3-iodophenyl)-3-iodo-

MetaCyc CPD-11395; ChEBI 176514

Formed in:
- 3,3',5'-Triiodo-L-thyronine + Donor-H2 <=> H+ + I- + Acceptor + 2-amino-3-[4-(4-hydroxy-3-iodophenoxy)-3-iodophenyl]propanoic acid (rxn20959, EC 1.97.1.10)
- T3 + Donor-H2 <=> H+ + I- + Acceptor + 2-amino-3-[4-(4-hydroxy-3-iodophenoxy)-3-iodophenyl]propanoic acid (rxn20962, EC 1.21.99.3, 1.97.1.11)
- Adenosine 3-5-bisphosphate + H+ + 3,3'-diiodo-L-thyronine sulfate => 3-phosphoadenylylsulfate + 2-amino-3-[4-(4-hydroxy-3-iodophenoxy)-3-iodophenyl]propanoic acid (rxn56420)
Consumed in:
- 2-amino-3-[4-(4-hydroxy-3-iodophenoxy)-3-iodophenyl]propanoic acid + Donor-H2 <=> H+ + I- + Acceptor + 3-monoiodo-L-thyronine (rxn22325)
- 2-amino-3-[4-(4-hydroxy-3-iodophenoxy)-3-iodophenyl]propanoic acid + Donor-H2 <=> H+ + I- + Acceptor + 3'-T1 (rxn22328)